Dimethylallyl diphosphate biosynthesis in Prochlorococcus marinus (strain SARG / CCMP1375 / SS120)

Class: Isoprenoid biosynthesis

Sub-pathway: dimethylallyl diphosphate from (2E)-4-hydroxy-3-methylbutenyl diphosphate
Step 1 of 1: 4-hydroxy-3-methylbut-2-enyl diphosphate reductase, gene ispH (Pro_0296), UniProt Q7VDS2, EC 1.17.7.4
  isopentenyl diphosphate + 2 oxidized [2Fe-2S]-[ferredoxin] + H2O = (2E)-4-hydroxy-3-methylbut-2-enyl diphosphate + 2 reduced [2Fe-2S]-[ferredoxin] + 2 H(+) [RHEA:24488]
  dimethylallyl diphosphate + 2 oxidized [2Fe-2S]-[ferredoxin] + H2O = (2E)-4-hydroxy-3-methylbut-2-enyl diphosphate + 2 reduced [2Fe-2S]-[ferredoxin] + 2 H(+) [RHEA:24825]
  Cofactors: [4Fe-4S] cluster
  Evidence for the pathway: by sequence model
